tempol
Homo sapiens, Comparative Toxicogenomics Database, MeSH C001803

Tempol results in decreased expression of protein:
- CCND1, IKBKE (PMID 26177467)

Tempol results in increased expression of protein:
- CDKN1A, TP53 (PMID 15601469)

Tempol affects the localization of protein:
- EPAS1 (PMID 24755467)

Tempol results in decreased ubiquitination of protein:
- NFE2L2 (PMID 38454815)

Interactions in context:
- tempol inhibits the reaction [APOE gene mutant form promotes the reaction [Arachidonic Acid results in increased abundance of 11-dehydro-thromboxane B2]] (PMID 20530721)
- [tempol co-treated with UCF 101 co-treated with acetovanillone] inhibits the reaction [S-Nitrosoglutathione results in increased activity of CASP3 protein] (PMID 20153346)
- tempol inhibits the reaction [[sulindac sulfide co-treated with TNF protein] results in increased activity of CASP3 protein] (PMID 20371263)
- tempol inhibits the reaction [[sulindac sulfide co-treated with TNF protein] results in increased activity of CASP7 protein] (PMID 20371263)
- tempol results in increased cleavage of and results in increased activity of CASP7 protein (PMID 26177467)
- tempol promotes the reaction [CDKN1A protein results in increased susceptibility to Doxorubicin] (PMID 15601469)
- tempol inhibits the reaction [sodium arsenate results in increased expression of EPO mRNA] (PMID 36513130)
- tempol inhibits the reaction [sodium arsenate results in increased expression of EPO protein] (PMID 36513130)
- NFE2L2 protein affects the reaction [tempol inhibits the reaction [lipopolysaccharide, E coli O55-B5 results in decreased expression of FTH1 protein]] (PMID 38454815)
- tempol inhibits the reaction [lipopolysaccharide, E coli O55-B5 results in decreased expression of FTH1 protein] (PMID 38454815)
- NFE2L2 protein affects the reaction [tempol inhibits the reaction [lipopolysaccharide, E coli O55-B5 results in increased secretion of GCLC protein]] (PMID 38454815)
- tempol inhibits the reaction [lipopolysaccharide, E coli O55-B5 results in increased secretion of GCLC protein] (PMID 38454815)
- tempol promotes the reaction [NFE2L2 protein inhibits the reaction [lipopolysaccharide, E coli O55-B5 results in increased secretion of GCLC protein]] (PMID 38454815)
- NFE2L2 protein affects the reaction [tempol inhibits the reaction [lipopolysaccharide, E coli O55-B5 results in increased secretion of GCLM protein]] (PMID 38454815)
- tempol inhibits the reaction [lipopolysaccharide, E coli O55-B5 results in increased secretion of GCLM protein] (PMID 38454815)
- tempol promotes the reaction [NFE2L2 protein inhibits the reaction [lipopolysaccharide, E coli O55-B5 results in increased secretion of GCLM protein]] (PMID 38454815)
- NFE2L2 protein affects the reaction [tempol inhibits the reaction [lipopolysaccharide, E coli O55-B5 results in decreased expression of GPX4 protein]] (PMID 38454815)
- tempol inhibits the reaction [lipopolysaccharide, E coli O55-B5 results in decreased expression of GPX4 protein] (PMID 38454815)
- tempol inhibits the reaction [Asbestos, Crocidolite results in decreased activity of HMGCR protein] (PMID 21257924)
- tempol inhibits the reaction [Vitamin K 3 results in decreased activity of HMGCR protein] (PMID 21257924)
- NFE2L2 protein affects the reaction [tempol inhibits the reaction [lipopolysaccharide, E coli O55-B5 results in increased expression of HMOX1 protein]] (PMID 38454815)
- tempol promotes the reaction [lipopolysaccharide, E coli O55-B5 results in decreased expression of HMOX1 protein] (PMID 38454815)
- tempol inhibits the reaction [PRKAA2 protein affects the expression of HSPA5 protein] (PMID 21145922)
- [tempol co-treated with UCF 101 co-treated with acetovanillone] inhibits the reaction [S-Nitrosoglutathione affects the localization of HTRA2 protein] (PMID 20153346)
- tempol inhibits the reaction [2,2',4,4'-tetrabromodiphenyl ether results in increased expression of and results in increased secretion of IL6 protein] (PMID 24296301)
- tempol inhibits the reaction [Paraquat results in increased expression of JUN mRNA] (PMID 7662713)
- tempol inhibits the reaction [LDLR gene mutant form promotes the reaction [Arachidonic Acid results in increased abundance of 11-dehydro-thromboxane B2]] (PMID 20530721)
- NFE2L2 protein affects the reaction [tempol inhibits the reaction [lipopolysaccharide, E coli O55-B5 results in decreased expression of NFE2L2 protein]] (PMID 38454815)
- NFE2L2 protein affects the reaction [tempol inhibits the reaction [lipopolysaccharide, E coli O55-B5 results in decreased expression of SLC7A11 protein]] (PMID 38454815)
- tempol promotes the reaction [NFE2L2 protein inhibits the reaction [lipopolysaccharide, E coli O55-B5 results in decreased expression of NFE2L2 protein]] (PMID 38454815)
- tempol promotes the reaction [NFE2L2 protein inhibits the reaction [lipopolysaccharide, E coli O55-B5 results in decreased expression of SLC7A11 protein]] (PMID 38454815)
- tempol inhibits the reaction [lead acetate results in increased expression of NOS3 protein] (PMID 11230275)
- tempol inhibits the reaction [Paraquat results in increased activity of ODC1 protein] (PMID 7662713)
- tempol inhibits the reaction [Asbestos, Crocidolite inhibits the reaction [RHOA protein binds to Guanosine Triphosphate]] (PMID 21257924)
- tempol inhibits the reaction [Asbestos, Crocidolite results in decreased prenylation of RHOA protein] (PMID 21257924)
- tempol inhibits the reaction [Vitamin K 3 inhibits the reaction [RHOA protein binds to Guanosine Triphosphate]] (PMID 21257924)
- tempol inhibits the reaction [Vitamin K 3 results in decreased prenylation of RHOA protein] (PMID 21257924)
- tempol inhibits the reaction [lipopolysaccharide, E coli O55-B5 results in decreased expression of SLC7A11 protein] (PMID 38454815)
- tempol inhibits the reaction [Arsenic Trioxide results in increased expression of TRPM4 protein] (PMID 31054354)

Effects on cell and tissue processes:
- [Hydrogen Peroxide co-treated with tempol] results in increased apoptotic process, in Cell Line, Tumor (PMID 10891466)
- tempol inhibits the reaction [Hydrogen Peroxide inhibits the reaction [Cisplatin results in increased apoptotic process]], in Cell Line, Tumor (PMID 10891466)
- tempol inhibits the reaction [Hydrogen Peroxide inhibits the reaction [Dimethyl Sulfoxide results in increased apoptotic process]], in Cell Line, Tumor (PMID 10891466)
- tempol inhibits the reaction [Hydrogen Peroxide inhibits the reaction [Etoposide results in increased apoptotic process]], in Cell Line, Tumor (PMID 10891466)
- tempol inhibits the reaction [sodium arsenate results in increased autophagy], in Hep G2 Cells (PMID 36513130)
- tempol inhibits the reaction [[sodium arsenate results in increased autophagy] which results in increased protein lipidation], in Hep G2 Cells (PMID 36513130)
- tempol inhibits the reaction [fipronil results in increased cell death], in Cell Line, Tumor (PMID 27067106)
- tempol inhibits the reaction [fipronil sulfone results in increased cell death], in Cell Line, Tumor (PMID 27067106)
- tempol results in decreased cell migration, in Kidney, Cell Line, Tumor (PMID 24755467)
- tempol inhibits the reaction [[lipopolysaccharide, E coli O55-B5 affects cellular iron ion homeostasis] which results in increased abundance of Iron], in Bronchi, Cell Line, Transformed (PMID 38454815)
- tempol inhibits the reaction [lipopolysaccharide, E coli O55-B5 results in decreased cellular metabolic process], in Bronchi, Cell Line, Transformed (PMID 38454815)
- tempol results in decreased cellular response to resveratrol, in Human Umbilical Vein Endothelial Cells (PMID 31151226)
- tempol inhibits the reaction [[lipopolysaccharide, E coli O55-B5 results in increased detection of oxidative stress] which results in increased abundance of Reactive Oxygen Species], in Bronchi, Cell Line, Transformed (PMID 38454815)
- tempol inhibits the reaction [[lipopolysaccharide, E coli O55-B5 results in increased ferroptosis] which results in increased abundance of Iron], in Bronchi, Cell Line, Transformed (PMID 38454815)
- NFE2L2 protein affects the reaction [tempol inhibits the reaction [[lipopolysaccharide, E coli O55-B5 affects glutathione metabolic process] which results in decreased abundance of Glutathione]], in Bronchi, Cell Line, Transformed (PMID 38454815)
- NFE2L2 protein affects the reaction [tempol inhibits the reaction [[lipopolysaccharide, E coli O55-B5 affects glutathione metabolic process] which results in increased abundance of Glutathione Disulfide]], in Bronchi, Cell Line, Transformed (PMID 38454815)
- tempol inhibits the reaction [[lipopolysaccharide, E coli O55-B5 affects glutathione metabolic process] which results in decreased abundance of Glutathione], in Bronchi, Cell Line, Transformed (PMID 38454815)
- tempol inhibits the reaction [[lipopolysaccharide, E coli O55-B5 affects glutathione metabolic process] which results in increased abundance of Glutathione Disulfide], in Bronchi, Cell Line, Transformed (PMID 38454815)
- tempol promotes the reaction [NFE2L2 protein inhibits the reaction [[lipopolysaccharide, E coli O55-B5 affects glutathione metabolic process] which results in decreased abundance of Glutathione]], in Bronchi, Cell Line, Transformed (PMID 38454815)
- tempol inhibits the reaction [Asbestos, Crocidolite results in increased lipid oxidation], in Epithelial Cells, Cells, Cultured (PMID 21257924)
- tempol inhibits the reaction [Asbestos, Crocidolite results in increased lipid oxidation], in Pleura, Epithelial Cells, Cell Line, Tumor (PMID 21257924)
- tempol inhibits the reaction [[Asbestos, Crocidolite results in increased lipid oxidation] which results in increased abundance of 8-epi-prostaglandin F2alpha], in Epithelial Cells, Cells, Cultured (PMID 21257924)
- tempol inhibits the reaction [[Asbestos, Crocidolite results in increased lipid oxidation] which results in increased abundance of 8-epi-prostaglandin F2alpha], in Pleura, Epithelial Cells, Cell Line, Tumor (PMID 21257924)
- tempol inhibits the reaction [Vitamin K 3 results in increased lipid oxidation], in Pleura, Epithelial Cells, Cell Line, Tumor (PMID 21257924)
- tempol inhibits the reaction [Vitamin K 3 results in increased lipid oxidation], in Epithelial Cells, Cells, Cultured (PMID 21257924)
- tempol inhibits the reaction [[Vitamin K 3 results in increased lipid oxidation] which results in increased abundance of 8-epi-prostaglandin F2alpha], in Epithelial Cells, Cells, Cultured (PMID 21257924)
- tempol inhibits the reaction [[Vitamin K 3 results in increased lipid oxidation] which results in increased abundance of 8-epi-prostaglandin F2alpha], in Pleura, Epithelial Cells, Cell Line, Tumor (PMID 21257924)
- tempol results in increased negative regulation of cell population proliferation, in Breast, MCF-7 Cells (PMID 26177467)
- tempol inhibits the reaction [Asbestos, Crocidolite results in increased negative regulation of Rho-dependent protein serine/threonine kinase activity], in Epithelial Cells, Cells, Cultured (PMID 21257924)
- tempol inhibits the reaction [Asbestos, Crocidolite results in increased negative regulation of Rho-dependent protein serine/threonine kinase activity], in Pleura, Epithelial Cells, Cell Line, Tumor (PMID 21257924)
- tempol inhibits the reaction [Vitamin K 3 results in increased negative regulation of Rho-dependent protein serine/threonine kinase activity], in Epithelial Cells, Cells, Cultured (PMID 21257924)
- tempol inhibits the reaction [Vitamin K 3 results in increased negative regulation of Rho-dependent protein serine/threonine kinase activity], in Pleura, Epithelial Cells, Cell Line, Tumor (PMID 21257924)
- tempol inhibits the reaction [Asbestos, Crocidolite results in increased positive regulation of cell death], in Epithelial Cells, Cells, Cultured (PMID 21257924)
- tempol inhibits the reaction [Asbestos, Crocidolite results in increased positive regulation of cell death], in Pleura, Epithelial Cells, Cell Line, Tumor (PMID 21257924)
- tempol inhibits the reaction [Vitamin K 3 results in increased positive regulation of cell death], in Epithelial Cells, Cells, Cultured (PMID 21257924)
- tempol inhibits the reaction [Vitamin K 3 results in increased positive regulation of cell death], in Pleura, Epithelial Cells, Cell Line, Tumor (PMID 21257924)
- tempol inhibits the reaction [Asbestos, Crocidolite results in decreased positive regulation of Rho protein signal transduction], in Epithelial Cells, Cells, Cultured (PMID 21257924)
- tempol inhibits the reaction [Asbestos, Crocidolite results in decreased positive regulation of Rho protein signal transduction], in Pleura, Epithelial Cells, Cell Line, Tumor (PMID 21257924)
- tempol results in decreased protein disulfide isomerase activity (PMID 28532685)
- tempol inhibits the reaction [Paraquat results in increased protein phosphorylation], in Lung, Cell Line (PMID 7662713)
- tempol inhibits the reaction [Arsenic Trioxide results in increased reactive oxygen species biosynthetic process], in Human Umbilical Vein Endothelial Cells, Intracellular Space (PMID 31054354)
- NFE2L2 protein affects the reaction [tempol inhibits the reaction [[lipopolysaccharide, E coli O55-B5 results in increased reactive oxygen species metabolic process] which results in increased abundance of Reactive Oxygen Species]], in Bronchi, Cell Line, Transformed (PMID 38454815)
- tempol inhibits the reaction [[Aldosterone affects reactive oxygen species metabolic process] which results in increased abundance of Reactive Oxygen Species], in Human Umbilical Vein Endothelial Cells, Intracellular Space (PMID 28214884)
- tempol inhibits the reaction [[Hydrogen Peroxide affects reactive oxygen species metabolic process] which results in increased abundance of Reactive Oxygen Species], in Human Umbilical Vein Endothelial Cells, Intracellular Space (PMID 28214884)
- tempol inhibits the reaction [[lipopolysaccharide, E coli O55-B5 results in increased reactive oxygen species metabolic process] which results in increased abundance of Reactive Oxygen Species], in Bronchi, Cell Line, Transformed (PMID 38454815)
- tempol promotes the reaction [NFE2L2 protein inhibits the reaction [[lipopolysaccharide, E coli O55-B5 results in increased reactive oxygen species metabolic process] which results in increased abundance of Reactive Oxygen Species]], in Bronchi, Cell Line, Transformed (PMID 38454815)
- tempol inhibits the reaction [Resveratrol affects regulation of protein kinase C activity], in Human Umbilical Vein Endothelial Cells (PMID 31151226)
- tempol inhibits the reaction [[titanium dioxide affects superoxide anion generation] which results in increased abundance of Superoxides], in A549 Cells, Cell Nucleus (PMID 33064449)
- [tempol results in decreased superoxide anion generation] which results in decreased abundance of Superoxides, in Breast, MCF-7 Cells (PMID 26177467)
